(R)-pantothenate biosynthesis in Methylobacterium sp. (strain 4-46)

Class: Cofactor biosynthesis

Sub-pathway: (R)-pantoate from 3-methyl-2-oxobutanoate
Step 1 of 2: 3-methyl-2-oxobutanoate hydroxymethyltransferase, gene panB (M446_4582), UniProt B0UQT7, EC 2.1.2.11
  (6R)-5,10-methylene-5,6,7,8-tetrahydrofolate + 3-methyl-2-oxobutanoate + H2O = 2-dehydropantoate + (6S)-5,6,7,8-tetrahydrofolate [RHEA:11824]
  Cofactors: Mg(2+)
  Location: Cytoplasm
  Evidence for the pathway: by sequence model
